Possible Homo sapiens genes, matched automatically to the figure's text: ADH6, ADH7, ADH4, ADH5, ADH1B, ADHFE1, LRBA, ADH1A, ADH1C

Caption: Engineered metabolic pathway for D-LA production by S. pombe. Six genes (gut2, pdc101, pdc202, l-ldh, adh8, adh SPBC337.11, shown in blue) were disrupted and three genes (d-ldh, eutE, mhpF, shown in red) were introduced. gut2, glycerol-3-phosphate dehydrogenase; l-ldh, l-lactate dehydrogenase; pdc101, pyruvate decarboxylase (SPAC1F8.07c); pdc202, pyruvate decarboxylase (SPAC13A11.06); adh8, alcohol dehydrogenase (SPBC1773.06c); eutE, ethanolamine utilization protein from E. coli; mhpF, acetaldehyde dehydrogenase from E. coli; d-ldh, d-lactate dehydrogenase from Lactobacillus plantarum NCIMB 8826; BGL, beta-glucosidase from Aspergillus aculeatus. (For interpretation of the references to color in this figure legend, the reader is referred to the web version of this article.)
Paper: Metabolic engineering of Schizosaccharomyces pombe via CRISPR-Cas9 genome editing for lactic acid production from glucose and cellobiose. Aiko Ozaki, et al. Metab Eng Commun. 2017 Dec;5:60-67. PMC5699526, Fig. 2
Pathway figure: Engineered metabolic pathway for D-LA production by S
